Isw2 and Ino80 Regulate Ribosomal DNA Locus
GO-CAM causal activity model. Organism: Saccharomyces cerevisiae S288C.
Gene products: CPX-728, CPX-863

Activities:
1. activity of CPX-728 [PMID 30355728]
   is causally upstream of or within step 2 (maintenance of rDNA) [PMID 30355728]

2. maintenance of rDNA
   occurs in: nucleolus [PMID 30355728]

3. activity of CPX-863 [PMID 30355728]
   is causally upstream of or within step 4 (maintenance of rDNA) [PMID 30355728]

4. maintenance of rDNA
   occurs in: nucleolus [PMID 30355728]

5. activity of CPX-728 [PMID 41259402]
   is causally upstream of or within DNA synthesis involved in DNA repair [PMID 41259402]

6. activity of CPX-863 [PMID 41083907]
   part of: DNA damage tolerance [PMID 41083907]